Pathway figure: Regulation of interconnected stem cell signaling nodes by the AR
Paper: The Androgen Receptor Bridges Stem Cell-Associated Signaling Nodes in Prostate Stem Cells. Alastair H. Davies, et al. Stem Cells Int. 2016;2016:4829602. PMC4737002, F1
Possible Homo sapiens genes, matched automatically to the figure's text: CCL5, PTEN, AR, STAT3, SMAD2, SMAD3, NANOG, KLF4
Possible Mus musculus genes, matched automatically to the figure's text: Ccl5, Pten, Ar, Mt2, Stat3, Smad2, Smad3, Nanog, Klf4, Kif4, Myc

Caption: Regulation of interconnected stem cell signaling nodes by the AR. Activation of the AR negatively regulates the core pluripotency transcription factors (Nanog, Sox2, and Oct4) as well as signaling cascades that reinforce a robust stem cell state. The AR (1) acts as a transcriptional repressor at the Nanog and Sox2 promoters; (2) inhibits PI3K/Akt signaling through induction of PHLPP, which dephosphorylates Akt to facilitate ERK pathway activation leading to Nanog gene repression, as well as GSK3-mediated c-myc and β-catenin repression; and (3) blocks STAT3-mediated transcription of stem cell-associated genes by inhibiting IL-6. Suppression of the AR by factors in the stem cell niche, such as CCL5, relieves this inhibition to favor self-renewal and pluripotency over differentiation. AR, androgen receptor; β-CAT, β-catenin; CCL5, chemokine ligand 5; IL-6, interleukin-6; JAK, Janus kinase; PHLPP, PH domain and leucine rich protein phosphatase; RTK, receptor tyrosine kinase.
